MNXR194358: reaction in the MetaNetX namespace

Reaction: 2 reduced [NADPH--hemoprotein reductase] (MNXM1090405) + asperaculane E (MNXM1119290) + 2 O2 (MNXM735438) = 2 oxidized [NADPH--hemoprotein reductase] (MNXM1090406) + aculene D (MNXM1119291) + CO2 (MNXM13) + 3 H2O (WATER)
Not balanced or not checked.
Compounds:
- reduced [NADPH--hemoprotein reductase] (MNXM1090405; rheaG:11964)
- asperaculane E (MNXM1119290; chebi:155909), C15H21O3, charge -1, SMILES CC1=CC[C@@H]2/C(=C(\C)C(=O)[O-])CC[C@@]2(C)[C@@H](O)C1
- O2 (MNXM735438; chebi:15379), O2, charge 0, SMILES O=O
- oxidized [NADPH--hemoprotein reductase] (MNXM1090406; rheaG:11965)
- aculene D (MNXM1119291; chebi:155910), C14H20O2, charge 0, SMILES CCC1=CC(=O)[C@]2(C)[C@@H]1CC=C(C)C[C@@H]2O
- CO2 (MNXM13; chebi:16526), CO2, charge 0, SMILES O=C=O
- H2O (WATER; mnx:WATER), H2O, charge 0, SMILES [H]O[H]

The same reaction in each source database:
- Rhea 65084: asperaculane E + 2 reduced [NADPH--hemoprotein reductase] + 2 O2 = aculene D + 2 oxidized [NADPH--hemoprotein reductase] + CO2 + 3 H2O + H(+)
